3-sulfopropionyl-CoA ligase subunit HpfZ
KEGG ortholog K28641
Symbol: hpfZ
EC: 6.2.1.-

Reactions catalysed:
- 3-Sulfopropionyl-CoA + ADP + Orthophosphate <=> 3-Sulfopropionate + ATP + CoA (R13572)

Pathways:
- Sulfoquinovose metabolism (map00566)

Cross-references:
- COG: COG0074

References:
- Chen Y et al. Study of sulfoglycolysis in Enterococcus gilvus reveals a widespread bifurcated pathway for dihydroxypropanesulfonate degradation. iScience 27:111010 (2024) PMID:39429772
